Subunit: CHIT1
Organism: Homo sapiens

Complexes listed under this subunit:
CHIT1 x2 [PDB; PDB:6ze8, PDB:5hbf]